# HGD
Organism: Homo sapiens
Identifier: Q93099
Protein name: Homogentisate 1,2-dioxygenase

Regulation collected from pathway and interaction resources:
- Binding partners, no direction known: HGD [HINT, HPRD, HuRI, IntAct; PMID 10876237, 25416956, 32296183]

Intercellular roles and location: intracellular